# Cytochrome b (gene cytb, UniProt Q957N0, BMDBP01443)

Organism: Bos taurus
Type: enzyme
General function: Energy production and conversion

## Associated metabolites
Heme